Pathway figure: RND3 induction and interaction with TLR4 and IFNG receptor signaling in activated proinflammatory macrophages
Paper: RND3 Potentiates Proinflammatory Activation through NOTCH Signaling in Activated Macrophages. María José Romero de Ávila, et al. J Immunol Res. 2024;2024(NA). PMC10857877, F6
Text mining of the figure suggests these Homo sapiens genes: RND3, NOTCH1, CXCL10

Caption: Schematic representation of RND3 induction and interaction with TLR4 and IFNγ receptor signaling in activated proinflammatory macrophages. RND3 is transiently induced in macrophages activated through TLR-4 and IFN-γ. Afterward RND3 potentiates NOTCH1 activation in macrophages and this process enhances the NFκB and STAT1 transcriptional activity induced by TLR-4 and IFN-γ signaling pathway, respectively, resulting in the increased expression of STAT1 and NF-κB proinflammatory genes target genes, such as Tnf-α, Irf-1, or Cxcl-10 among others
